MNXR166458: limonene 1,2-monooxygenase

Reaction: (4R)-limonene (MNXM1372147) + H(+) (MNXM1) + O2 (MNXM735438) + NADPH (MNXM738702) = NADP(+) (MNXM5) + limonene 1,2-epoxide (MNXM726912) + H2O (WATER)
Mass and charge balanced.
Compounds:
- (4R)-limonene (MNXM1372147; chebi:15382), C10H16, charge 0, SMILES C=C(C)[C@H]1CC=C(C)CC1
- H(+) (MNXM1; mnx:PROTON), H, charge 1, SMILES [H+]
- O2 (MNXM735438; chebi:15379), O2, charge 0, SMILES O=O
- NADPH (MNXM738702; chebi:57783), C21H26N7O17P3, charge -4, SMILES NC(=O)C1=CN([C@@H]2O[C@H](COP(=O)([O-])OP(=O)([O-])OC[C@H]3O[C@@H](N4C=NC5=C4N=CN=C5N)[C@H](OP(=O)([O-])[O-])[C@@H]3O)[C@@H](O)[C@H]2O)C=CC1
- NADP(+) (MNXM5; chebi:58349), C21H25N7O17P3, charge -3, SMILES NC(=O)C1=CC=C[N+]([C@@H]2O[C@H](COP(=O)([O-])OP(=O)([O-])OC[C@H]3O[C@@H](N4C=NC5=C4N=CN=C5N)[C@H](OP(=O)([O-])[O-])[C@@H]3O)[C@@H](O)[C@H]2O)=C1
- limonene 1,2-epoxide (MNXM726912; chebi:16431), C10H16O, charge 0, SMILES C=C(C)C1CCC2(C)OC2C1
- H2O (WATER; mnx:WATER), H2O, charge 0, SMILES [H]O[H]
EC numbers: 1.14.13.107 (limonene 1,2-monooxygenase)

The same reaction in each source database:
- Rhea 26097: (4R)-limonene + NADPH + O2 + H(+) = limonene 1,2-epoxide + NADP(+) + H2O
